Automatic matches of the figure's words to Homo sapiens gene names (unchecked): ALDH1A1, LYST

Caption: Biosynthesis pathway of artemisinin and enzymes
Paper: Artemisinin biosynthesis and its regulatory enzymes: Progress and perspective. Wei Wen, et al. Pharmacogn Rev. 2011 Jul-Dec;5(10):189-194. PMC3263054, F3
Pathway figure: Biosynthesis pathway of artemisinin and enzymes
